Organisms with evidence: Sulfolobus acidocaldarius, Arthrobacter sp. Q36
Source: MetaCyc

Steps:
1. a glycogen + H2O => a maltodextrin (EC 3.2.1.68)
   enzyme: isoamylase [Sulfolobus acidocaldarius], encoded by treX (O05152)
2. a maltodextrin => a maltooligosyl-trehalose (EC 5.4.99.15)
   enzyme: maltooligosyl-trehalose synthase [Arthrobacter sp. Q36], encoded by treY (Q44315); inhibited by Hg2+, Cu2+
   enzyme: maltooligosyl-trahalose synthase [Sulfolobus acidocaldarius], encoded by treY (Q53688); inhibited by Cu2+, Hg2+
3. a maltooligosyl-trehalose + H2O => a maltodextrin + α,α-trehalose (EC 3.2.1.141)
   enzyme: maltooligosyl-trehalose trehalohydrolase [Sulfolobus acidocaldarius], encoded by treZ (Q53641); inhibited by Hg2+, Cu2+, Zn2+, Pb2+, Fe2+
   enzyme: maltooligosyl-trehalose trehalohydrolase [Arthrobacter sp. Q36], encoded by treZ (Q44316); inhibited by Zn2+, Fe2+, Cu2+, Hg2+

Genes (3): treX, treY, treZ

This is the pathway trehalose biosynthesis V

Identifier: PWY-2661
Pathway class: Trehalose Biosynthesis
Expected taxonomic range: Archaea; Bacteria
Key reactions: maltooligosyl-trehalose trehalohydrolase
